Glycolysis in Nitratiruptor sp. (strain SB155-2)

Class: Carbohydrate degradation

Sub-pathway: D-glyceraldehyde 3-phosphate from glycerone phosphate
Step 1 of 1: Triosephosphate isomerase, gene tpiA (NIS_1490), UniProt A6Q538, EC 5.3.1.1
  D-glyceraldehyde 3-phosphate = dihydroxyacetone phosphate [RHEA:18585]
  Location: Cytoplasm
  Evidence for the pathway: by sequence model

Sub-pathway: pyruvate from D-glyceraldehyde 3-phosphate
Step 2 of 5: Phosphoglycerate kinase, gene pgk (NIS_1491), UniProt A6Q539, EC 2.7.2.3
  (2R)-3-phosphoglycerate + ATP = (2R)-3-phospho-glyceroyl phosphate + ADP [RHEA:14801]
  Location: Cytoplasm
  Evidence for the pathway: by sequence model
Step 4 of 5: Enolase, gene eno (NIS_1657), UniProt A6Q5K4, EC 4.2.1.11
  (2R)-2-phosphoglycerate = phosphoenolpyruvate + H2O [RHEA:10164]
  Cofactors: Mg(2+)
  Location: Cytoplasm. Secreted. Cell surface
  Evidence for the pathway: by sequence model
